Caption: Comparison of Gibbs free energy changes of reactions under anaerobic condition in PKP and EMP pathway. The transformed Gibbs free energy changes of reactions (highlighted in red color) in the pathways were calculated using eQuilibrator, for pH 7.2, ionic strength (0.1 M) and intracellular metabolite concentrations (1μM-10mM). For expanded names of all metabolites (black) and reactions (blue) (except, PFK: phosphofructokinase and FBA: Fructose bisphosphate aldolase, which are absent in L. mesenteroides), see Supplemental data .
Paper: Genome-scale modeling and transcriptome analysis of Leuconostoc mesenteroides unravel the redox governed metabolic states in obligate heterofermentative lactic acid bacteria. Lokanand Koduru, et al. Sci Rep. 2017;7:15721. PMC5691038, F2
Pathway figure: Comparison of Gibbs free energy changes of reactions under anaerobic condition in PKP and EMP pathway
